Pituitary adenylate cyclase activating polypeptide in stress-related disorders: data convergence from animal and human studies
Pituitary adenylate cyclase activating polypeptide in stress-related disorders: data convergence from animal and human studies. Sayamwong E. Hammack, et al. Biol Psychiatry. ;78(3):167-177. PMC4461555, Figure 2

Figure 2A. G protein-coupled PAC1 receptor isoforms within the third cytoplasmic loop. PAC1 receptors can be expressed in various isoforms depending on the absence or presence of two 84 - bp Hip and/or Hop cassettes encoding segments within the third cytoplasmic loop of the 7-transmembrane receptor (–, –). The PAC1 receptors can be contain neither Hip nor Hop (null isoform), Hip, Hop1, Hop2 (shortened form of Hop1), HipHop1 and HipHop2; the principal forms in the CNS are the null and the Hop1 receptor isoforms.Figure 2B. PAC1 receptor signaling cascades. The various PAC1 receptor isoforms can be differentially coupled to Gαs and Gαq to initiate adenylate cyclase (AC) and phospholipase C (PLC) signaling cascades, respectively (, –, ). In addition, as in other Class B GPCRs, the PAC1 receptor contains consensus Ser sequences in the intracellular cytoplasmic tail for high affinity arrestin binding for endosome signaling following PAC1 receptor internalization. Arrestin molecules can serve as scaffolds for adaptor proteins and enzymes for ERK pathway activation; in addition to downstream PKA/PKC - dependent signaling events, both PLC/PKC and AC/PKA pathways may also intersect with ERK signaling (, –). The internalization of G protein βγ subunits may result in other pathway activation including PI3K/Akt ().
